tryptophanase
KEGG ortholog K01667
Symbol: tnaA
EC: 4.1.99.1

Reactions catalysed:
  L-Tryptophan + H2O <=> Indole + Pyruvate + Ammonia (R00673)

Pathways:
  Tryptophan metabolism (map00380)
  Metabolic pathways (map01100)

Functional classification:
  Enzymes > 4. Lyases > 4.1  Carbon-carbon lyases > 4.1.99  Other carbon-carbon lyases > 4.1.99.1  tryptophanase

Genes in model organisms:
  Escherichia coli K-12 MG1655: tnaA

Cross-references:
  COG: COG3033
  GO: 0009034

References:
  Deeley MC and Yanofsky C. Nucleotide sequence of the structural gene for tryptophanase of Escherichia coli K-12. J Bacteriol 147:787-96 (1981) PMID:6268608
